EIF3J: pathway-derived functional interactions
Reactome functional interaction network. Organism: Homo sapiens.

EIF3J is acted on by [activation, shared input] EIF5.
EIF3J is functionally linked, without direction, to [same complex, shared input] EIF1AX, EIF2S1, EIF2S2, EIF2S3, EIF4A1, EIF4A2, EIF4B, EIF4E, EIF4G1, EIF4H, FAU, PABPC1, RPL13A, RPS10, RPS11, RPS12, RPS13, RPS14, RPS15, RPS15A, RPS16, RPS17, RPS18, RPS19, RPS2, RPS20, RPS21, RPS23, RPS24, RPS25, RPS26, RPS27, RPS27A, RPS28, RPS29, RPS3, RPS3A, RPS4X, RPS4Y1, RPS5, RPS6, RPS7, RPS8, RPS9, RPSA.
EIF3J is functionally linked, without direction, to [same complex] EIF3A, EIF3B, EIF3C, EIF3D, EIF3E, EIF3F, EIF3G, EIF3H, EIF3I, EIF3K, EIF3L, EIF3M.